A mathematical model


Rules and equations
- d(v)/dt = (i - (gleak * (v - vl) + gk * (v - vk) + gna * (v - vna)) + eps * (u1 - v) / dx) / c + p0 * pulse(t - taup, sigma)
- d(m)/dt = alpham * (1 - m) - betam * m
- d(h)/dt = alphah * (1 - h) - betah * h
- d(n)/dt = alphan * (1 - n) - betan * n
- d(u1)/dt = ((lambda / dx)^2 * (u2 - 2 * u1 + v) - ild(u1, vl) - ih(u1, h1, gh, gld, vrh)) / tau + p1 * pulse(t - taup, sigma)
- d(taup)/dt = 0
- d(x1)/dt = (-x1 + 0.5 * (1 + tanh((v - thresh) / 3))) / taur
- d(y1)/dt = (-y1 + x1) / taud
- longcur = eps * (u1 - v) / dx
- gna = gbarna * m^3 * h
- alpham = {0.32 * (v + 54) / (1 - exp((-(v + 54)) / 4)) if v + 54; otherwise 0.32}
- betam = {0.28 * (v + 27) / (exp((v + 27) / 5) - 1) if v + 27; otherwise 0.28}
- alphah = 0.128 * exp((-(v + 50)) / 18)
- betah = 4 / (1 + exp((-(v + 27)) / 5))
- gk = gbark * n^4
- alphan = {0.032 * (v + 52) / (1 - exp((-(v + 52)) / 5)) if v + 52; otherwise 0.032}
- betan = 0.5 * exp((-(v + 57)) / 40)
- sod = gbarna * m^3 * h * (v - vna)
- pot = gbark * n^4 * (v - vk)
- u51 = (c1 + b1 * u50 / dx) / (a1 + b1 / dx)
- prc = t0 - t
- t = time

Functions
- max(x, y) = {x if x > y; otherwise y}
- min(x, y) = {x if x < y; otherwise y}
- heav(x) = {0 if x < 0; 0.5 if x = 0; 1 if x > 0; otherwise 0}
- mod(x, y) = {x - y * ceiling(x / y) if x < 0 xor y < 0; otherwise x - y * floor(x / y)}
- hinf(v, vh, vsh) = 1 / (1 + exp((v - vh) / vsh))
- ild(v, vl) = v - vl
- ih(v, y, gh, gld, vrh) = gh * y * (v - vrh) / gld
- pulse(t, sigma) = heav(t) * heav(sigma - t)

Parameters
gbarna (gbarna = 80) = 80; gbark (gbark = 80) = 80; gleak (gleak = 0.2) = 0.2; c (c = 1.) = 1; i (i = 1) = 1; v (v = -70) = -70; h = 0; m (m = .000001) = 1e-06; n (n = .000001) = 1e-06; vna (vna = 50) = 50; vk (vk = -100) = -100; vl (vl = -67) = -67
vh (vh = -65) = -65; vrh (vrh = -40) = -40; vsh (vsh = 6) = 6; gld (gld = 0.1) = 0.1; gh (gh = 0.05) = 0.05; tauh (tauh = 400) = 400; p[0..50] = 0 = 0; lambda (lambda = 1) = 1; tau (tau = 10) = 10; dx (dx = .1) = 0.1; c1 (c1 = 0) = 0; a1 (a1 = 0) = 0
b1 (b1 = 1) = 1; c0 (c0 = 0) = 0; a0 (a0 = 0) = 0; b0 (b0 = 1) = 1; eps (eps = .025) = 0.025; sigma (sigma = .2) = 0.2; t0 (t0 = 241.3) = 241.3; u[1..50] = -60 = -60; h[1..50] = .1 = 0.1; taur (taur = 1) = 1; taud (taud = 3) = 3; thresh (thresh = -30) = -30
gsyn (gsyn = .1) = 0.1; esyn (esyn = 0) = 0; x1 (x1 = 0) = 0; y1 (y1 = 0) = 0;  = 0; u1 = 0;  = 0; taup = 0

Initial assignments
- h = 1 - 1e-06

This is TypeISomaCablewHCNFig3.ode (SBML model, repository matthiaskoenig/sbmlutils).



XPP model
This model was converted from XPP ode format to SBML using sbmlutils-0.1.5a6.
########################################################################### # This model has a delayed rectifier, a leak and # a sodium current based on the famous Traub and Miles model but with changes put in # by Bard Ermentrout in linearization of F-I curves by adaptation, Neural computation, # 10:1721-9, 1998 # # Input Currents are in nA, maximal conductances in mS/cm2, membrane potential # in mV time in ms, and capacitance in uF/cm2 ############################################################################
#adjust defaults for xpp internal variables @ MAXSTOR=40000 @ YP=v @ TOTAL=1000 @ DT=0.05 @ BOUND=100000 @ XHI=1000 @ YLO=-100 @ YHI=50 #@ METH=gear @ BACKGROUND=white
# parameters
par gbarNa=80
par gbarK=80
par gleak=0.2
par C=1., i=1
v' = (i-(gleak*(v-Vl)+gK*(v-vk)+gNa*(v-vna))+eps*(u1-v)/dx)/C+p0*pulse(t-taup)
aux longcur=eps*(u1-v)/dx #**************************************************** gNa=gbarNa*(m**3)*h
alpham=if (v+54) then (0.32*(V+54)/(1-exp(-(V+54)/4))) else (0.32) betam=if (V+27) then (0.28*(V+27)/(exp((V+27)/5)-1)) else (0.28)
alphah=0.128*exp(-(V+50)/18) betah=4/(1+exp(-(V+27)/5))
dm/dt=alpham*(1-m)-betam*m dh/dt=alphah*(1-h)-betah*h
#**********************************************************
gK=gbarK*(n**4)
alphan=if (V+52) then (0.032*(V+52)/(1-exp(-(V+52)/5))) else (0.032) betan=0.5*exp(-(V+57)/40)
dn/dt=alphan*(1-n)-betan*n
# auxiliary variables # sod is sodium current aux sod=gbarNa*(m**3)*h*(v-vna) # pot is potassium current aux pot=gbarK*(n**4)*(v-vk)
#initial conditions init v=-70 init h=1-.000001,m=.000001,n=.000001
par Vna=50,Vk=-100,Vl=-67,Vh=-65,Vrh=-40,Vsh=6,gld=0.1,gh=0.05,tauh=400
hinf(V)=1/(1+exp((V-Vh)/Vsh)) Ild(V)=V-Vl Ih(V,y)=gh*y*(V-Vrh)/gld
h[1..50]'=(hinf(u[j])-h[j])/tauh # NOT TO CONFUSE WITH h GATE IN SOMA!!
# cable equation has HCN current
p p[0..50]=0
u1'=((lambda/dx)^2*(u2-2*u1+v)-Ild(u1)-Ih(u1,h1))/tau +p1*pulse(t-taup) u[2..50]'= ((lambda/dx)^2*(u[j+1]-2*u[j]+u[j-1])-Ild(u[j])-Ih(u[j],h[j]))/tau +p[j]*pulse(t-taup) u51=(c1+b1*u50/dx)/(a1+b1/dx)
par lambda=1,tau=10,dx=.1,c1=0,a1=0,b1=1,c0=0,a0=0,b0=1,eps=.025
pulse(t)=heav(t)*heav(sigma-t) par sigma=.2 par t0=241.3 aux prc=t0-t taup'=0
i u[1..50]=-60 i h[1..50]=.1
par taur=1,taud=3,thresh=-30, gsyn=.1 Esyn=0 x1'=(-x1+.5*(1+tanh((v-thresh)/3.0)))/taur y1'=(-y1+x1)/taud init x1=0,y1=0
d
This file has been produced by sbmlutils.
Copyright © 2017 Matthias Koenig
Redistribution and use of any part of this model, with or without modification, are permitted provided that the following conditions are met:
Redistributions of this SBML file must retain the above copyright notice, this list of conditions and the following disclaimer.
Redistributions in a different form must reproduce the above copyright notice, this list of conditions and the following disclaimer in the documentation and/or other materials provided with the distribution.